Teicoplanin biosynthetic gene cluster (DoBISCUIT) (part 1 of 4)

strain ATCC 31121 (=NBRC 13999)

Genes, in cluster order
- Teicp2_00010 (Teicp2_00010, AJ605139 529-41, -): tei1
- Teicp2_00020 (Teicp2_00020, AJ605139 1899-1369, -): tei2
  note: similar to X. campestris hypothetical protein AAM40941.1
- Teicp2_00030 (Teicp2_00030, AJ605139 2346-3476, +): tei3
- Teicp2_00040 (Teicp2_00040, AJ605139 4628-3552, -): tei4
- Teicp2_00050 (Teicp2_00050, AJ605139 5079-6608, +): tei5
- tei6 (Teicp2_00060, AJ605139 7079-6744, -): hypothetical protein. 5.4 hypothetical protein
- tei7 (Teicp2_00070, AJ605139 8123-7158, -): putative AraC family transcriptional regulator. 4.1 transcriptional regulator
  PMID 15113000: Biosynthetic gene cluster of the glycopeptide antibiotic teicoplanin: characterization of two glycosyltransferases and the key acyltransferase. (Chem Biol. , 2004) Curator's comment: 配列は当ORFと完全一致。 UniProt同一entry. --- DSM 43866株teicoplanin生合成gene clusterの同定論文。 tei orf11: Transcriptional regulator orfs 10 and 11は知られたregulatorsに高い類似性を示す。これらはclusterの端にあり、他のグリコペプチド生合成clustersにhomologsがない。 ACC Q9S166 PmId Curator's comment: BLAST id43% Streptomyces griseus_adpA AdpA A-factor-responsive transcriptional activator (AdpA)の特徴づけ。 実験報告は他にもたくさんある。 ACC B6V2A5 PmId Curator's comment: BLAST id43% Streptomyces lividans AdpA AdpAによって調節される遺伝子の同定。 Family/Domain FD IPR018060 Curator's comment: [IPR018060] DNA binding HTH domain, AraC-type (Domain) function; transcription factor activity, sequence-specific DNA binding
- tei8 (Teicp2_00080, AJ605139 9179-8427, -): putative TetR family transcriptional regulator. 4.1 transcriptional regulator
  PMID 15113000: Biosynthetic gene cluster of the glycopeptide antibiotic teicoplanin: characterization of two glycosyltransferases and the key acyltransferase. (Chem Biol. , 2004) Curator's comment: 配列は当ORFと完全一致。 UniProt同一entry. --- DSM 43866株teicoplanin生合成gene clusterの同定論文。 tei orf10: Transcriptional regulator orfs 10 and 11は知られたregulatorsに高い類似性を示す。これらはclusterの端にあり、他のグリコペプチド生合成clustersにhomologsがない。 Family/Domain FD IPR001647 Curator's comment: [IPR001647] DNA-binding HTH domain, TetR-type (Domain)
- tei9 (Teicp2_00090, AJ605139 9291-10025, +): putative oxidoreductase. 5.1 general function
  PMID 15113000: Biosynthetic gene cluster of the glycopeptide antibiotic teicoplanin: characterization of two glycosyltransferases and the key acyltransferase. (Chem Biol. , 2004) Curator's comment: 配列は当ORFと完全一致。 UniProt同一entry. --- DSM 43866株teicoplanin生合成gene clusterの同定論文。 tei orf9: Short chain dehydrogenase putative short chain dehydrogenaseをコードするorf8はたぶん細胞壁生合成に関与し、耐性遺伝子と関連付けられる。配列解析のみ。 ACC Q9ZGC1 NITE Lando_00190 PmId PMID 16283688: LanV, a bifunctional enzyme: aromatase and ketoreductase during landomycin A biosynthesis. (Chembiochem. , 2005) PMID 22633416: Tailoring enzymes involved in the biosynthesis of angucyclines contain latent context-dependent catalytic activities. (Chem Biol. , 2012) PMID 22454092: Elucidation of post-PKS tailoring steps involved in landomycin biosynthesis. (Org Biomol Chem. , 2012) Curator's comment: BLAST id35% Streptomyces cyanogenus_lanV Reductase homolog [Lando_00190]C-6 ketoreductase --- [PMID: 16283688](2005) rabelomycinを蓄積するS.fradiae urdM(-) mutantでlanVを発現すると、5,6-dehydrationされたurdamycinon B and urdamycin Bが産生された。よってこれに先立つ6-ketoreductionに関連する。 また、9-C-D-Olivosyltetrangulolもこの株によって産生され、LanVがangucycline構造のringAのaromatizationを触媒することを実証する。 urdamycin GTsをすべて欠いたmutant S. fradiae AOでのlanVとlanGT2の同時発現は、aromatic ring Aを持つtetrangulolとglycoside landomycin Hの産生をもたらした。 lanGT2だけではglycosylated angucyclinesが観察されなかったので、LanGT2は基質認識のためaromatized ring Aを必要とする。 補足: refにある論文によると、urdM(-)mutantはC末reductase domainのほとんどをin-frame deletionしているが、N末のoxygenase domainは影響受
- tcp1 murF2 (Teicp2_00100, AJ605139 10677-12020, +): UDP-N-acetylmuramoyl-tripeptide--D-alanyl-D-lactate ligase. 4.4 resistance
  PMID 11386360: Teicoplanin biosynthesis genes in Actinoplanes teichomyceticus. (Antonie Van Leeuwenhoek. , 2000) PMID 14702401: Organization of the teicoplanin gene cluster in Actinoplanes teichomyceticus. (Microbiology. , 2004) PMID 15500981: Glycopeptide resistance determinants from the teicoplanin producer Actinoplanes teichomyceticus. (FEMS Microbiol Lett. , 2004) Curator's comment: [PMID: 11386360, 14702401] ATCC 31121株teicoplanin生合成gene clusterの同定論文。 tcp ORF1: D-Alanyl-D-alanine adding enzyme 配列解析のみ。 --- [PMID: 15500981](2004) house-keeping murF(murF1)と、tcp clusterに含まれるmurF(murF2 =tcp ORF1に相当)について調査。 UDP-N-acetyl-muramyl-L-Ala-D-Glu-D-Lysへ、MurF1はD-Ala-D-Ala または D-Ala-D-Lacを付加できるが、MurF2はD-Ala-D-Lacのみに低い活性がある。 7つのtcp genes(tcp1-7に相当)を導入されたS. coelicolorは、teicoplaninとA40926への耐性を獲得した。 Related Reference ACC Q6ZZK4 NITE Teicp_00040 PmId PMID 15113000: Biosynthetic gene cluster of the glycopeptide antibiotic teicoplanin: characterization of two glycosyltransferases and the key acyltransferase. (Chem Biol. , 2004) Curator's comment: DSM 43866株teicoplanin生合成gene clusterの同定論文。 tei orf8: MurF; D-Ala- D-Ala adding enzyme D-Ala-D-Ala ligaseをコードするorf8はたぶん細胞壁生合成に関与し、耐性遺伝子と関連付けられる。配列解析のみ。
- tcp2 vanHat (Teicp2_00110, AJ605139 12219-13259, +): putative D-lactate dehydrogenase. 4.4 resistance
  PMID 11386360: Teicoplanin biosynthesis genes in Actinoplanes teichomyceticus. (Antonie Van Leeuwenhoek. , 2000) PMID 14702401: Organization of the teicoplanin gene cluster in Actinoplanes teichomyceticus. (Microbiology. , 2004) PMID 15500981: Glycopeptide resistance determinants from the teicoplanin producer Actinoplanes teichomyceticus. (FEMS Microbiol Lett. , 2004) PMID 17220405: Resistance to glycopeptide antibiotics in the teicoplanin producer is mediated by van gene homologue expression directing the synthesis of a modified cell wall peptidoglycan. (Antimicrob Agents Chemother. , 2007) Curator's comment: [PMID: 11386360, 14702401] ATCC 31121株teicoplanin生合成gene clusterの同定論文。 tcp ORF2: D-Lactate dehydrogenase 配列解析のみ。vanHAX-like glycopeptide-resistance cassette (ORF2-4)は、産生株におけるteicoplanin耐性をいくらか与えることに関与しそう。 --- [PMID: 15500981](2004) 7つのtcp genes(tcp1-7に相当)を導入されたS. coelicolorは、teicoplaninとA40926への耐性を獲得した。 --- [PMID: 17220405](2007) teicoplaninの産生株A. teichomyceticus ATCC 31121における自己耐性の包括的研究。 vanHat, vanAat, vanXat genesはユニークなpolycistronic mRNAで同時転写されることが示された。 vancomycinまたはteicoplanineを添加してもvanXat転写物量にはほとんど影響がなかったことから、恒常的な転写が示唆された。(data not shown) Related Reference ACC Q6ZZK3 NITE Teicp_00050 PmId PMID 15113000: Biosynthetic gene cluster of the glycopeptide antibiotic teicoplanin: characterization of two glycosyltransferases and the key acyltransferase. (Chem Biol. , 2004) Curator's comment: DoBISCUIT上ではN末位置変更の結果、ATCC 31121株でのtcp ORF2とAA配列完全一致。 --- DSM 43866株teicoplanin生合成g
- tcp3 vanAat (Teicp2_00120, AJ605139 13252-14289, +): putative D-alanine--D-lactate ligase. 4.4 resistance; EC 6.1.2.1
  PMID 11386360: Teicoplanin biosynthesis genes in Actinoplanes teichomyceticus. (Antonie Van Leeuwenhoek. , 2000) PMID 14702401: Organization of the teicoplanin gene cluster in Actinoplanes teichomyceticus. (Microbiology. , 2004) PMID 15500981: Glycopeptide resistance determinants from the teicoplanin producer Actinoplanes teichomyceticus. (FEMS Microbiol Lett. , 2004) PMID 17220405: Resistance to glycopeptide antibiotics in the teicoplanin producer is mediated by van gene homologue expression directing the synthesis of a modified cell wall peptidoglycan. (Antimicrob Agents Chemother. , 2007) Curator's comment: [PMID: 11386360, 14702401] ATCC 31121株teicoplanin生合成gene clusterの同定論文。 tcp ORF3: D-Alanine : D-lactate ligase 配列解析のみ。vanHAX-like glycopeptide-resistance cassette (ORF2-4)は、産生株におけるteicoplanin耐性をいくらか与えることに関与しそう。 --- [PMID: 15500981](2004) 7つのtcp genes(tcp1-7に相当)を導入されたS. coelicolorは、teicoplaninとA40926への耐性を獲得した。 --- [PMID: 17220405](2007) teicoplaninの産生株A. teichomyceticus ATCC 31121における自己耐性の包括的研究。 vanHat, vanAat, vanXat genesはユニークなpolycistronic mRNAで同時転写されることが示された。 vancomycinまたはteicoplanineを添加してもvanXat転写物量にはほとんど影響がなかったことから、恒常的な転写が示唆された。(data not shown) Related Reference ACC Q6ZZK2 NITE Teicp_00060 PmId PMID 15113000: Biosynthetic gene cluster of the glycopeptide antibiotic teicoplanin: characterization of two glycosyltransferases and the key acyltransferase. (Chem Biol. , 2004) Curator's comment: BLAST id99% --- DSM 43866株teicoplanin生合成gene clusterの同定論文。 tei orf6: D-Ala- D-
- tcp4 vanXat (Teicp2_00130, AJ605139 14289-14897, +): putative D-alanyl-D-alanine dipeptidase. 4.4 resistance; EC 3.4.13.22
  PMID 11386360: Teicoplanin biosynthesis genes in Actinoplanes teichomyceticus. (Antonie Van Leeuwenhoek. , 2000) PMID 14702401: Organization of the teicoplanin gene cluster in Actinoplanes teichomyceticus. (Microbiology. , 2004) PMID 15500981: Glycopeptide resistance determinants from the teicoplanin producer Actinoplanes teichomyceticus. (FEMS Microbiol Lett. , 2004) PMID 17220405: Resistance to glycopeptide antibiotics in the teicoplanin producer is mediated by van gene homologue expression directing the synthesis of a modified cell wall peptidoglycan. (Antimicrob Agents Chemother. , 2007) Curator's comment: [PMID: 11386360, 14702401] ATCC 31121株teicoplanin生合成gene clusterの同定論文。 tcp ORF4: D-Alanyl-D-alanine dipeptidase 配列解析のみ。vanHAX-like glycopeptide-resistance cassette (ORF2-4)は、産生株におけるteicoplanin耐性をいくらか与えることに関与しそう。 --- [PMID: 15500981](2004) 7つのtcp genes(tcp1-7に相当)を導入されたS. coelicolorは、teicoplaninとA40926への耐性を獲得した。 --- [PMID: 17220405](2007) teicoplaninの産生株A. teichomyceticus ATCC 31121における自己耐性の包括的研究。 vanHat, vanAat, vanXat genesはユニークなpolycistronic mRNAで同時転写されることが示された。 vancomycinまたはteicoplanineを添加してもvanXat転写物量にはほとんど影響がなかったことから、恒常的な転写が示唆された。(data not shown) Related Reference ACC Q6ZZK1 NITE Teicp_00070 PmId PMID 15113000: Biosynthetic gene cluster of the glycopeptide antibiotic teicoplanin: characterization of two glycosyltransferases and the key acyltransferase. (Chem Biol. , 2004) Curator's comment: ATCC 31121株でのtcp ORF4とAA配列完全一致。 UniProt同一entry. --- [PMID: 15113000](2004) D
- tcp5 (Teicp2_00140, AJ605139 16198-15659, -): hypothetical protein. 5.4 hypothetical protein
  note: similar to P. aeruginosa hypothetical protein AE004768
  PMID 11386360: Teicoplanin biosynthesis genes in Actinoplanes teichomyceticus. (Antonie Van Leeuwenhoek. , 2000) PMID 14702401: Organization of the teicoplanin gene cluster in Actinoplanes teichomyceticus. (Microbiology. , 2004) PMID 15500981: Glycopeptide resistance determinants from the teicoplanin producer Actinoplanes teichomyceticus. (FEMS Microbiol Lett. , 2004) Curator's comment: [PMID: 11386360, 14702401] ATCC 31121株teicoplanin生合成gene clusterの同定論文。 tcp ORF5: Unknown ORF5はAmycolatopsis orientalis由来の機能不明タンパクと関連があるが、そのタンパクはcep clusterの外側にある。配列解析のみ。 --- [PMID: 15500981](2004) 7つのtcp genes(tcp1-7に相当)を導入されたS. coelicolorは、teicoplaninとA40926への耐性を獲得した。 Related Reference ACC Q6ZZK0 NITE Teicp_00080 PmId PMID 15113000: Biosynthetic gene cluster of the glycopeptide antibiotic teicoplanin: characterization of two glycosyltransferases and the key acyltransferase. (Chem Biol. , 2004) Curator's comment: ATCC 31121株でのtcp ORF5とAA配列完全一致。 UniProt 同一entry。 --- DSM 43866株teicoplanin生合成gene clusterの同定論文。 tei orf4: Dihydrofolate reductase 配列解析から、Orf4, Orf22*, Orf25*はtyrosine生合成の代替ルートに関与し、tyrosineの高い需要を満たす助けとなると示唆されている。
- tcp6 vanS (Teicp2_00150, AJ605139 17402-16311, -): putative two-component system histidine kinase. 5.1 general function
  PMID 11386360: Teicoplanin biosynthesis genes in Actinoplanes teichomyceticus. (Antonie Van Leeuwenhoek. , 2000) PMID 14702401: Organization of the teicoplanin gene cluster in Actinoplanes teichomyceticus. (Microbiology. , 2004) PMID 15500981: Glycopeptide resistance determinants from the teicoplanin producer Actinoplanes teichomyceticus. (FEMS Microbiol Lett. , 2004) Curator's comment: [PMID: 11386360, 14702401] ATCC 31121株teicoplanin生合成gene clusterの同定論文。 tcp ORF6: Sensory kinase ORFs 6 and 7はそれぞれ、おそらくtwo-component signal transduction systemであるresponse regulator and sensor kinaseをコードする。配列解析のみ。 --- [PMID: 15500981](2004) 7つのtcp genes(tcp1-7に相当)を導入されたS. coelicolorは、teicoplaninとA40926への耐性を獲得した。 Related Reference ACC Q6ZZJ9 NITE Teicp_00090 PmId PMID 15113000: Biosynthetic gene cluster of the glycopeptide antibiotic teicoplanin: characterization of two glycosyltransferases and the key acyltransferase. (Chem Biol. , 2004) Curator's comment: ATCC 31121株でのtcp ORF6とAA配列完全一致。 UniProt 同一entry。 --- DSM 43866株teicoplanin生合成gene clusterの同定論文。 tei orf3: Transcriptional regulator two-component regulatory system VanR/VanSを割り当てられたorf2 and orf3はvanHAX genesに隣接し、vancomycin耐性腸球菌(VRE)で見られる耐性遺伝子セットと似たほぼ完全なセットを形成する。 配列解析のみ。 ACC Q9X942 PmId Curator's comment: BLAST id68% Streptomyces coelicolor_SCO3589 Putative two component sensor kinase vanSに相当するentry. --- [PMID: 15130128](2004) vancomycinに高い耐性のあるS. coelicolorで、vancomycin耐性cluster(vanSRJKHAX)を同定。vanR and vanSはこれらの転写誘導を媒介するtwo-componentシグナル伝達システムを
- tcp7 vanR (Teicp2_00160, AJ605139 18090-17410, -): putative two-component system response regulator. 4.1 transcriptional regulator
  PMID 11386360: Teicoplanin biosynthesis genes in Actinoplanes teichomyceticus. (Antonie Van Leeuwenhoek. , 2000) PMID 14702401: Organization of the teicoplanin gene cluster in Actinoplanes teichomyceticus. (Microbiology. , 2004) PMID 15500981: Glycopeptide resistance determinants from the teicoplanin producer Actinoplanes teichomyceticus. (FEMS Microbiol Lett. , 2004) Curator's comment: [PMID: 11386360, 14702401] ATCC 31121株teicoplanin生合成gene clusterの同定論文。 tcp ORF7: Response regulator ORFs 6 and 7はそれぞれ、おそらくtwo-component signal transduction systemであるresponse regulator and sensor kinaseをコードする。配列解析のみ。 --- [PMID: 15500981](2004) 7つのtcp genes(tcp1-7に相当)を導入されたS. coelicolorは、teicoplaninとA40926への耐性を獲得した。 Related Reference ACC Q6ZZJ8 NITE Teicp_00100 PmId PMID 15113000: Biosynthetic gene cluster of the glycopeptide antibiotic teicoplanin: characterization of two glycosyltransferases and the key acyltransferase. (Chem Biol. , 2004) Curator's comment: ATCC 31121株でのtcp ORF7とAA配列完全一致。 UniProt 同一entry。 --- DSM 43866株teicoplanin生合成gene clusterの同定論文。 tei orf2: Two component response regulator two-component regulatory system VanR/VanSを割り当てられたorf2 and orf3はvanHAX genesに隣接し、vancomycin耐性腸球菌(VRE)で見られる耐性遺伝子セットと似たほぼ完全なセットを形成する。 配列解析のみ。 ACC Q8CJW1 PmId Curator's comment: BLAST id91% Streptomyces coelicolor_SCO3590 Putative two-component system response regulator vanRに相当するentry. --- [PMID: 15130128](2004) vancomycinに高い耐性のあるS. coelicolorで、vancomycin耐性cluster(vanSRJKHAX)を同定。vanR and vanSはこれらの転写誘導を媒介するt
- tcp8 tgtfA (Teicp2_00170, AJ605139 18949-20130, +): glycosyltransferase UDP-N-acetyl-glucosamine transferase. Bht6; 2.3 modification addition of sugar moiety
  PMID 11386360: Teicoplanin biosynthesis genes in Actinoplanes teichomyceticus. (Antonie Van Leeuwenhoek. , 2000) PMID 14702401: Organization of the teicoplanin gene cluster in Actinoplanes teichomyceticus. (Microbiology. , 2004) PMID 17661468: Kinetic analysis of teicoplanin glycosyltransferases and acyltransferase reveal ordered tailoring of aglycone scaffold to reconstitute mature teicoplanin. (J Am Chem Soc. , 2007) Curator's comment: [PMID: 11386360](2000) balhimycin clusterのbgtfAを用いてteicoplanin gene clusterを同定。 --- [PMID: 14702401](2004) ATCC 31121株teicoplanin生合成gene clusterの同定論文。 tcp ORF8: Glycosyltransferase GtfA ORF8はaa6を典型的にglycosylateするGtfA proteinsに最も関連する。 ORF8によってコードされるtGtfAを過剰発現したE. coli抽出物は、teicoplanin aglycone, UDP-N-acetyl-glucosamineと共にインキュベーションされ新しいピークをもたらした。このピークは、標準化合物4(aa6にUDP-N-acetyl-glucosamineが付加したaglycone)と一致した。 teicoplanin aglyconeの代わりに、化合物4やvancomycin aglyconeを用いても産物は得られなかった。 UDP-N-acetylgalactosamine, U/TDP-glucose, UDP-galactoseも基質とはならなかった。 --- [PMID: 17661468](2007) teicoplanin glycosyltransferases (tGtfA and tGtfB) と acyltransferase (tAtf) の詳細な動態特徴づけの報告。基質による活性の違いから反応の順番が確定している。 まずtGtfBが架橋済teicoplanin aglyconeのpositoin 4に、その次にtGtfAがposition 6にglycosylateする。acyltransferase tAtfはteicoplaninに繋がれた糖で働く。 Related Reference ACC Q6ZZJ7 NITE Teicp_00110 PmId PMID 15113000: Biosynthetic gene cluster of the glycopeptide antibiotic teicoplanin: characterization of two glycosyltransferases and the key acyltransferase. (Chem Biol. , 2004) Curator's comment: A
- tcp9 (Teicp2_00180, AJ605139 20622-26852, +): non-ribosomal peptide synthetase. 1.2 NRPS
  note: contains Modules 1 (Adenylation and Thiolation domains) and 2 (Condensation, Adenylation, Thiolation and Epimerization domains)
  modules and substrates: A1 L-4-hydroxyphenylglycine(Hpg); 2 tyrosine
  domain order (lower case is inactive): A - PCP - C - A - PCP - E
  PMID 11386360: Teicoplanin biosynthesis genes in Actinoplanes teichomyceticus. (Antonie Van Leeuwenhoek. , 2000) PMID 14702401: Organization of the teicoplanin gene cluster in Actinoplanes teichomyceticus. (Microbiology. , 2004) Curator's comment: ATCC 31121株teicoplanin生合成gene clusterの同定論文。 tcp ORF9: NRPS, modules 1-2 teicoplanin heptapeptide骨格を合成するNRPS4つのうち1つ目。 実験確認なし。 Related Reference ACC Q6ZZJ6 NITE Teicp_00120 PmId PMID 15113000: Biosynthetic gene cluster of the glycopeptide antibiotic teicoplanin: characterization of two glycosyltransferases and the key acyltransferase. (Chem Biol. , 2004) Curator's comment: DSM 43866株teicoplanin生合成gene clusterの同定論文。 teiA: Peptide synthetase; module 1-2 teicoplanin heptapeptide骨格を合成するNRPS4つのうち1つ目。 実験確認なし。
- tcp10 (Teicp2_00190, AJ605139 26849-30034, +): non-ribosomal peptide synthetase. 1.2 NRPS
  note: contains module 3(condensation, adenylation and thiolation domains)
  modules and substrates: A3 L-3,5-dihydroxyphenylglycine(Dpg)
  domain order (lower case is inactive): C - A - PCP
  PMID 11386360: Teicoplanin biosynthesis genes in Actinoplanes teichomyceticus. (Antonie Van Leeuwenhoek. , 2000) PMID 14702401: Organization of the teicoplanin gene cluster in Actinoplanes teichomyceticus. (Microbiology. , 2004) Curator's comment: ATCC 31121株teicoplanin生合成gene clusterの同定論文。 tcp ORF10: NRPS, module 3 teicoplanin heptapeptide骨格を合成するNRPS4つのうち2つ目。 実験確認なし。 Related Reference ACC Q6ZZJ5 NITE Teicp_00130 PmId PMID 15113000: Biosynthetic gene cluster of the glycopeptide antibiotic teicoplanin: characterization of two glycosyltransferases and the key acyltransferase. (Chem Biol. , 2004) Curator's comment: DSM 43866株teicoplanin生合成gene clusterの同定論文。 teiB: Peptide synthetase; module 3 teicoplanin heptapeptide骨格を合成するNRPS4つのうち2つ目。 実験確認なし。
- tcp11 (Teicp2_00200, AJ605139 30078-42281, +): non-ribosomal peptide synthetase. 1.2 NRPS
  note: contains Modules 4 (Condensation, Adenylation, Thiolation and Epimetization domains), 5 (Condensation, Adenylation, Thiolation and Epimetization domains) and 6 (Condensation, Adenylation and Thiolation domains)
  modules and substrates: A4 L-4-hydroxyphenylglycine(Hpg); 5 L-4-hydroxyphenylglycine(Hpg); 6 tyrosine
  domain order (lower case is inactive): C - A - PCP - E - C - A - PCP - E - C - A - PCP
  PMID 11386360: Teicoplanin biosynthesis genes in Actinoplanes teichomyceticus. (Antonie Van Leeuwenhoek. , 2000) PMID 14702401: Organization of the teicoplanin gene cluster in Actinoplanes teichomyceticus. (Microbiology. , 2004) Curator's comment: ATCC 31121株teicoplanin生合成gene clusterの同定論文。 tcp ORF11: NRPS, modules 4-6 teicoplanin heptapeptide骨格を合成するNRPS4つのうち1つ目。 実験確認なし。 Related Reference ACC Q6ZZJ4 NITE Teicp_00140 PmId PMID 15113000: Biosynthetic gene cluster of the glycopeptide antibiotic teicoplanin: characterization of two glycosyltransferases and the key acyltransferase. (Chem Biol. , 2004) Curator's comment: DSM 43866株teicoplanin生合成gene clusterの同定論文。 teiC: Peptide synthetase; module 4-6 teicoplanin heptapeptide骨格を合成するNRPS4つのうち3つ目。 実験確認なし。
- tcp12 (Teicp2_00210, AJ605139 42301-47898, +): non-ribosomal peptide synthetase. 1.2 NRPS
  note: contains Module 7(Condensation, Adenylation, Thiolation, unknown and Thioesterase domains)
  modules and substrates: A7 L-3,5-dihydroxyphenylglycine(Dpg)
  domain order (lower case is inactive): C - A - PCP - X - TE
  PMID 11386360: Teicoplanin biosynthesis genes in Actinoplanes teichomyceticus. (Antonie Van Leeuwenhoek. , 2000) PMID 14702401: Organization of the teicoplanin gene cluster in Actinoplanes teichomyceticus. (Microbiology. , 2004) PMID 25686610: X-domain of peptide synthetases recruits oxygenases crucial for glycopeptide biosynthesis. (Nature. , 2015) PMID 26549530: Sequential In Vitro Cyclization by Cytochrome P450 Enzymes of Glycopeptide Antibiotic Precursors Bearing the X-Domain from Nonribosomal Peptide Biosynthesis. (Angew Chem Int Ed Engl. , 2015) PMID 27213615: Regulation of the P450 Oxygenation Cascade Involved in Glycopeptide Antibiotic Biosynthesis. (J Am Chem Soc. , 2016) Curator's comment: [PMID: 11386360, 14702401] ATCC 31121株teicoplanin生合成gene clusterの同定論文。 tcp ORF12: NRPS, module 7 teicoplanin heptapeptide骨格を合成するNRPS4つのうち4つ目。 実験確認なし。 --- [PMID: 25686610](2015) SUPPLEMENTARY INFORMATION内のリストにこのUniProt entryの記載があるが、同グループの他論文(PMID: 25358800, 25586301)ではDSM43866株を使用してATCC 31121株由来のgene nameを採用している混乱があるため、同様の可能性あり。 X-domainの結晶構造解析や相互作用の実験から、X-domainがcytochrome P450(oxy genesでコードされる)による架橋形成に関与することがわかった。 --- [PMID: 26549530](2015) abstract + supporting information PMID: 25686610の続報。同様にsupporting informationでこのUniProt entryの記載あり。その他タンパクもATCC 31121株のentriesを採用している。 Related Reference ACC Q6ZZJ3 NITE Teicp_00150 PmId PMID 15113000: Biosynthetic gene cluster of the glycopeptide antibiotic teicoplanin: characterization of two glycosyltransferases and the key acyltransferase. 